# Cytoskeleton in muscle cells
KEGG reference pathway map04820
Class: Cellular Processes > Cell motility

Orthologs on the map:
AMP deaminase (AMPD, K01490) [EC 3.5.4.6]: human AMPD1, AMPD2, AMPD3; budding yeast AMD1
sodium/potassium-transporting ATPase subunit alpha (ATP1A, K01539) [EC 7.2.2.13]: human ATP1A1, ATP1A2, ATP1A3, ATP1A4
sodium/potassium-transporting ATPase subunit beta (ATP1B, CD298, K01540): human ATP1B4, ATP1B1, ATP1B2, ATP1B3
enolase 1/2/3 (ENO1_2_3, eno, K01689) [EC 4.2.1.11]: human ENO1, ENO2, ENO3; budding yeast ENO1, ENO2, ERR3, ERR1, ERR2; E. coli eno
formin 2 (FMN2, K02184): human FMN2
dishevelled associated activator of morphogenesis (DAAM, K04512): human DAAM1, DAAM2
thrombospondin 2/3/4/5 (THBS2S, K04659): human COMP, THBS2, THBS3, THBS4
decorin (DCN, K04660): human DCN
laminin, alpha 1/2 (LAMA1_2, K05637): human LAMA1, LAMA2
actin beta/gamma 1 (ACTB_G1, K05692): human ACTB, ACTG1
vinculin (VCL, K05700): human VCL
fibronectin 1 (FN1, K05717): human FN1
integrin beta 1 (ITGB1, CD29, K05719): human ITGB1
myosin light chain 1 (MYL1, K05738): human MYL1
diaphanous 1 (DIAPH1, K05740): human DIAPH1
diaphanous 2 (DIAPH2, K05741): human DIAPH2
diaphanous 3 (DIAPH3, DRF3, K05745): human DIAPH3
troponin C, slow skeletal and cardiac muscles (TNNC1, K05865): human TNNC1
spectrin alpha, non-erythrocytic (fodrin) (SPTAN, K06114): human SPTAN1
spectrin beta, non-erythrocytic 1/4/5 (SPTBN1_4_5, K06115): human SPTBN5, SPTBN4, SPTBN1
collagen type I alpha (COL1A, K06236): human COL1A1, COL1A2, COL2A1, COL3A1, COL5A1, COL5A2, COL11A1, COL11A2, COL24A1, COL5A3, COL27A1
collagen type IV alpha (COL4A, K06237): human COL4A1, COL4A2, COL4A3, COL4A4, COL4A5, COL4A6
collagen type VI alpha (COL6A, K06238): human COL6A1, COL6A2, COL6A3, COL6A6, COL6A5
agrin (AGRN, K06254): human AGRN
basement membrane-specific heparan sulfate proteoglycan core protein (HSPG2, K06255): human HSPG2
syndecan 1 (SDC1, CD138, K06257): human SDC1
dystroglycan 1 (DAG1, K06265): human DAG1
talin (TLN, K06271): human TLN1, TLN2
zyxin (ZYX, K06273): human ZYX
integrin alpha 2B (ITGA2B, CD41, K06476): human ITGA2B
integrin alpha 1 (ITGA1, CD49a, K06480): human ITGA1
integrin alpha 2 (ITGA2, CD49b, K06481): human ITGA2
integrin alpha 3 (ITGA3, CD49c, K06482): human ITGA3
integrin alpha 4 (ITGA4, CD49d, K06483): human ITGA4
integrin alpha 5 (ITGA5, CD49e, K06484): human ITGA5
integrin alpha 6 (ITGA6, CD49f, K06485): human ITGA6
integrin alpha V (ITGAV, CD51, K06487): human ITGAV
integrin beta 3 (ITGB3, CD61, K06493): human ITGB3
integrin beta 4 (ITGB4, CD104, K06525): human ITGB4
integrin alpha 7 (ITGA7, K06583): human ITGA7
integrin alpha 8 (ITGA8, K06584): human ITGA8
integrin alpha 9 (ITGA9, K06585): human ITGA9
integrin alpha 10 (ITGA10, K06586): human 101060422, ITGA10
integrin alpha 11 (ITGA11, K06587): human ITGA11
integrin beta 5 (ITGB5, K06588): human ITGB5
integrin beta 6 (ITGB6, K06589): human ITGB6
integrin beta 7 (ITGB7, K06590): human ITGB7
integrin beta 8 (ITGB8, K06591): human ITGB8
versican core protein (VCAN, CSPG2, K06793): human VCAN
fibrillin 1 (FBN1, K06825): human FBN1
nidogen (entactin) (NID, K06826): human NID2, NID1
desmoglein 2 (DSG2, K07597): human DSG2
desmocollin 2 (DSC2, K07601): human DSC2
vimentin (VIM, K07606): human VIM
desmin (DES, K07610): human DES
lamin B (LMNB, K07611): human LMNB1, LMNB2
biglycan (BGN, K08118): human BGN
collagen type IX alpha (COL9A, K08131): human COL9A1, COL9A2, COL9A3
calpain-3 (CAPN3, K08573) [EC 3.4.22.54]: human CAPN3
ankyrin-2 (ANK2, ANKB, K09255): human ANK2
ankyrin-3 (ANK3, ANKG, K09259): human ANK3
tropomyosin 3 (TPM3, K09290): human TPM3
cysteine and glycine-rich protein (CSRP, K09377): human CSRP1, CSRP2, CSRP3
junction plakoglobin (JUP, PG, K10056): human JUP
myosin regulatory light chain 2 (MYL2, K10351): human MYL2
myosin heavy chain 9/10/11/14 (MYH9s, K10352): human MYH15, MYH1, MYH2, MYH3, MYH4, MYH6, MYH7, MYH8, MYH9, MYH10, MYH11, MYH7B, MYH14, MYH13; budding yeast MYO1
actin, alpha skeletal muscle (ACTA1, K10354): human ACTA1
F-actin-capping protein subunit alpha (CAPZA, K10364): human CAPZA1, CAPZA2, CAPZA3; budding yeast CAP1
F-actin-capping protein subunit beta (CAPZB, K10365): human CAPZB; budding yeast CAP2
dystrophin (DMD, K10366): human DMD
tropomodulin (TMOD, K10370): human TMOD4, TMOD3, TMOD2, TMOD1
troponin I, slow skeletal muscle (TNNI1, K10371): human TNNI1
troponin T, slow skeletal muscle (TNNT1, K10372): human TNNT1
tropomyosin 1 (TPM1, K10373): human TPM1
tropomyosin 2 (TPM2, K10374): human TPM2
tropomyosin 4 (TPM4, K10375): human TPM4
desmoplakin (DSP, K10381): human DSP
plectin (PLEC, K10388): human PLEC
tripartite motif-containing protein 54 (TRIM54, MURF3, K10653): human TRIM54
tripartite motif-containing protein 55 (TRIM55, MURF2, K10654): human TRIM55
tripartite motif-containing protein 63 (TRIM63, MURF1, K10655) [EC 2.3.2.27]: human TRIM63
troponin C, skeletal muscle (TNNC2, K12042): human TNNC2
troponin I, fast skeletal muscle (TNNI2, K12043): human TNNI2
troponin I, cardiac muscle (TNNI3, K12044): human TNNI3
troponin T, cardiac muscle (TNNT2, K12045): human TNNT2
troponin T, fast skeletal muscle (TNNT3, K12046): human TNNT3
actin, alpha cardiac muscle (ACTC1, K12314): human ACTC1
actin, gamma-enteric smooth muscle (ACTG2, K12315): human ACTG2
myosin-binding protein C, slow-type (MYBPC1, K12557): human MYBPC1
myosin-binding protein C, fast-type (MYBPC2, K12558): human MYBPC2
delta-sarcoglycan (SGCD, K12563): human SGCD
gamma-sarcoglycan (SGCG, K12564): human SGCG
alpha-sarcoglycan (SGCA, K12565): human SGCA
beta-sarcoglycan (SGCB, K12566): human SGCB
titin (TTN, K12567) [EC 2.7.11.1]: human TTN
myosin-binding protein C, cardiac-type (MYBPC3, K12568): human MYBPC3
emerin (EMD, K12569): human EMD
lamin A/C (LMNA, K12641): human LMNA
plakophilin 2 (PKP2, K12642): human PKP2
myosin light chain 3 (MYL3, K12749): human MYL3
myosin light chain 4 (MYL4, K12750): human MYL4
myosin regulatory light chain 5 (MYL5, K12753): human MYL5
myosin regulatory light chain 7 (MYL7, K12754): human MYL7
myosin regulatory light chain 9 (MYL9, K12755): human MYL9
fast skeletal myosin light chain 2 (MYLPF, K12758): human MYL11
elastin (ELN, K14211): human ELN
four and a half LIM domains protein 1 (FHL1, SLIM1, K14365): human FHL1
four and a half LIM domains protein 2 (FHL2, K14380): human FHL2
syndecan 2 (SDC2, CD362, K16336): human SDC2
syndecan 3 (SDC3, K16337): human SDC3
syndecan 4 (SDC4, K16338): human SDC4
thrombospondin 1 (THBS1, K16857): human THBS1
fibulin 1/2 (FBLN1_2, K17307): human FBLN1, FBLN2
obscurin-RhoGEF (OBSCN, ARHGEF30, K17531) [EC 2.7.11.1]: human OBSCN
myosin heavy chain 6/7 (MYH6_7, K17751): human MYH6, MYH7
nebulin (NEB, K18267): human NEB
nesprin-1 (SYNE1, K19326): human SYNE1
nesprin-2 (SYNE2, K19346): human SYNE2
SUN domain-containing protein 1/2 (SUN1_2, K19347): human SUN1, SUN2
Delta14-sterol reductase (lamin-B receptor) (LBR, K19532) [EC 1.3.1.70]: human LBR
collagen type III alpha (COL3A, K19720): human COL3A1
collagen type V/XI/XXIV/XXVII, alpha (COL5AS, K19721): human COL5A1, COL5A2, COL11A1, COL11A2, COL24A1, COL5A3, COL27A1
PDZ and LIM domain protein 5/6/7 (PDLIM5_6_7, K19867): human PDLIM5, LDB3, PDLIM7
myotilin (MYOT, K19875): human MYOT
telethonin (TCAP, K19879): human TCAP
actinin alpha 2/3 (ACTN2_3, K21073): human ACTN2, ACTN3
ankyrin repeat domain-containing protein 1 (ANKRD1, K21433): human ANKRD1
ankyrin repeat domain-containing protein 2 (ANKRD2, K21434): human ANKRD2
ankyrin repeat domain-containing protein 23 (ANKRD23, K21438): human ANKRD23
nesprin-3 (SYNE3, K21761): human SYNE3
myopalladin (MYPN, K22028): human MYPN
leiomodin (LMOD, K22030): human LMOD1, LMOD2, LMOD3
sarcospan (SSPN, K22194): human SSPN
fibrillin 2/3 (FBN2_3, K23342): human FBN2, FBN3
PDZ and LIM domain protein 1/2/3/4 (PDLIM1_2_3_4, K23353): human PDLIM3, PDLIM2, PDLIM4, PDLIM1
spectrin beta, non-erythrocytic 2 (SPTBN2, K23932): human SPTBN2
formic-like protein (FMNL, K23957): human FMNL2, FMNL1, FMNL3
inverted formin-2 (INF2, K23958): human INF2
alpha-syntrophin (SNTA, K24063): human SNTA1
beta-syntrophin (SNTB, K24064): human SNTB1, SNTB2
synaptopodin-2 (SYNPO2, K24066): human SYNPO2
myosin heavy chain 1/2/3/4/8/13/7B/15 (MYH1s, K24220): human MYH15, MYH1, MYH2, MYH3, MYH4, MYH8, MYH7B, MYH13
four and a half LIM domains protein 3 (FHL3, K24414): human FHL3
nebulin-related-anchoring protein (NRAP, K24421): human NRAP
myosin-binding protein H (MYBPH, K24494): human MYBPHL, MYBPH
myomesin (MYOM, K24495): human MYOM3, MYOM1, MYOM2
nebulette (NEBL, K25865): human NEBL
myozenin (MYOZ, K26050): human MYOZ2, MYOZ1, MYOZ3
dystrobrevin alpha (DTNA, K26998): human DTNA
epsilon-sarcoglycan (SGCE, K27061): human SGCE
zeta-sarcoglycan (SGCZ, K27062): human SGCZ
xin actin-binding repeat-containing protein (XIRP, K27381): human XIRP2, XIRP1
creatine kinase M-type (CKM, K27382) [EC 2.7.3.2]: human CKM
filamin-C (FLNC, K27393): human FLNC
transmembrane protein 43 (TMEM43, K27488): human TMEM43
cardiac-enriched FHL2-interacting protein (CEFIP, K28413): human C10orf71

Network elements (human):
Desmosome - Vimentin filaments (N01758)
Extracellular matrix - Basal lamina (N01814)
Vinculin-talin-integrin macromolecular complex (N01815)
Costamere (N01816)
Myosin thick filament (N01817)
Actin thin filament, muscle contraction (N01818)
Actin thin filament, length regulation (N01819)
Sarcomere, M-band (N01821)
Linker of nucleoskeleton and cytoskeleton (LINC) complex (N01822)

Related pathways:
ECM-receptor interaction (map04512)
Motor proteins (map04814)

References:
Clark KA et al. Striated muscle cytoarchitecture: an intricate web of form and function. Annu Rev Cell Dev Biol 18:637-706 (2002) doi:10.1146/annurev.cellbio.18.012502.105840
Mukund K and Subramaniam S. Skeletal muscle: A review of molecular structure and function, in health and disease. Wiley Interdiscip Rev Syst Biol Med 12:e1462 (2020) doi:10.1002/wsbm.1462
Stroud MJ et al. Linker of nucleoskeleton and cytoskeleton complex proteins in cardiac structure, function, and disease. Circ Res 114:538-48 (2014) doi:10.1161/CIRCRESAHA.114.301236
Henderson CA et al. Overview of the Muscle Cytoskeleton. Compr Physiol 7:891-944 (2017) doi:10.1002/cphy.c160033
Csapo R et al. Skeletal Muscle Extracellular Matrix - What Do We Know About Its Composition, Regulation, and Physiological Roles? A Narrative Review. Front Physiol 11:253 (2020) doi:10.3389/fphys.2020.00253
Pinch M et al. The myogenic electric organ of Sternopygus macrurus: a non-contractile tissue with a skeletal muscle transcriptome. PeerJ 4:e1828 (2016) doi:10.7717/peerj.1828
Sequeira V et al. The physiological role of cardiac cytoskeleton and its alterations in heart failure. Biochim Biophys Acta 1838:700-22 (2014) doi:10.1016/j.bbamem.2013.07.011
Zhang B et al. Nuclear mechanosignaling in striated muscle diseases. Front Physiol 14:1126111 (2023) doi:10.3389/fphys.2023.1126111
Al-Amoudi A et al. The three-dimensional molecular structure of the desmosomal plaque. Proc Natl Acad Sci U S A 108:6480-5 (2011) doi:10.1073/pnas.1019469108
Sikora M et al. Desmosome architecture derived from molecular dynamics simulations and cryo-electron tomography. Proc Natl Acad Sci U S A 117:27132-27140 (2020) doi:10.1073/pnas.2004563117
Xu XP et al. Three-Dimensional Structures of Full-Length, Membrane-Embedded Human alpha(IIb)beta(3) Integrin Complexes. Biophys J 110:798-809 (2016) doi:10.1016/j.bpj.2016.01.016
Wang W et al. Structural insights into SUN-KASH complexes across the nuclear envelope. Cell Res 22:1440-52 (2012) doi:10.1038/cr.2012.126
Sosa BA et al. Structural insights into LINC complexes. Curr Opin Struct Biol 23:285-91 (2013) doi:10.1016/j.sbi.2013.03.005
Cruz VE et al. Structural Analysis of Different LINC Complexes Reveals Distinct Binding Modes. J Mol Biol 432:6028-6041 (2020) doi:10.1016/j.jmb.2020.09.019
Schuler SC et al. Extracellular matrix: Brick and mortar in the skeletal muscle stem cell niche. Front Cell Dev Biol 10:1056523 (2022) doi:10.3389/fcell.2022.1056523
Brull A et al. The Pathogenesis and Therapies of Striated Muscle Laminopathies. Front Physiol 9:1533 (2018) doi:10.3389/fphys.2018.01533
Storey EC and Fuller HR. Genotype-Phenotype Correlations in Human Diseases Caused by Mutations of LINC Complex-Associated Genes: A Systematic Review and Meta-Summary. Cells 11:cells11244065 (2022) doi:10.3390/cells11244065
PubMed ids linked to this entry: 12142273, 21464301, 22945352, 23597672, 23860255, 24481844, 26910421, 27114860, 28640448, 30425656, 31407867, 36523505, 36552829, 36960155, 32265741, 33058875, 33067392
